lipopolysaccharide, E coli O55-B5
Mesocricetus auratus, Comparative Toxicogenomics Database, MeSH C482199

Lipopolysaccharide, E coli O55-B5 results in decreased expression of protein:
- CYP19A1, ESR1, INSR, MTNR1A, PCNA, PIK3C2B, SIRT1, SLC2A4 (PMID 35878799)

Lipopolysaccharide, E coli O55-B5 results in increased expression of protein:
- CASP3, CRP, INS, PTGS2, RELA, TNF (PMID 35878799)

Lipopolysaccharide, E coli O55-B5 results in decreased phosphorylation of protein:
- AKT1, MAPK1, MAPK3 (PMID 35878799)

Lipopolysaccharide, E coli O55-B5 results in decreased activity of protein:
- CAT (PMID 35878799)

Interactions in context:
- Melatonin inhibits the reaction [lipopolysaccharide, E coli O55-B5 results in decreased phosphorylation of AKT1 protein] (PMID 35878799)
- Melatonin inhibits the reaction [lipopolysaccharide, E coli O55-B5 results in increased expression of CASP3 protein] (PMID 35878799)
- Melatonin inhibits the reaction [lipopolysaccharide, E coli O55-B5 results in decreased activity of CAT protein] (PMID 35878799)
- Melatonin inhibits the reaction [lipopolysaccharide, E coli O55-B5 results in increased expression of CRP protein] (PMID 35878799)
- Melatonin inhibits the reaction [lipopolysaccharide, E coli O55-B5 results in decreased expression of CYP19A1 protein] (PMID 35878799)
- Melatonin inhibits the reaction [lipopolysaccharide, E coli O55-B5 results in decreased expression of ESR1 protein] (PMID 35878799)
- Melatonin inhibits the reaction [lipopolysaccharide, E coli O55-B5 results in increased expression of INS protein] (PMID 35878799)
- Melatonin inhibits the reaction [lipopolysaccharide, E coli O55-B5 results in decreased expression of INSR protein] (PMID 35878799)
- Melatonin inhibits the reaction [lipopolysaccharide, E coli O55-B5 results in decreased phosphorylation of MAPK1 protein] (PMID 35878799)
- Melatonin inhibits the reaction [lipopolysaccharide, E coli O55-B5 results in decreased phosphorylation of MAPK3 protein] (PMID 35878799)
- Melatonin inhibits the reaction [lipopolysaccharide, E coli O55-B5 results in decreased expression of MTNR1A protein] (PMID 35878799)
- Melatonin inhibits the reaction [lipopolysaccharide, E coli O55-B5 results in decreased expression of PCNA protein] (PMID 35878799)
- Melatonin inhibits the reaction [lipopolysaccharide, E coli O55-B5 results in decreased expression of PIK3C2B protein] (PMID 35878799)
- Melatonin inhibits the reaction [lipopolysaccharide, E coli O55-B5 results in increased expression of PTGS2 protein] (PMID 35878799)
- Melatonin inhibits the reaction [lipopolysaccharide, E coli O55-B5 results in increased expression of RELA protein] (PMID 35878799)
- Melatonin inhibits the reaction [lipopolysaccharide, E coli O55-B5 results in decreased expression of SIRT1 protein] (PMID 35878799)
- Melatonin inhibits the reaction [lipopolysaccharide, E coli O55-B5 results in decreased expression of SLC2A4 protein] (PMID 35878799)
- Melatonin inhibits the reaction [lipopolysaccharide, E coli O55-B5 results in increased expression of TNF protein] (PMID 35878799)

Effects on cell and tissue processes:
- lipopolysaccharide, E coli O55-B5 affects estrogen metabolic process, in Serum (PMID 35878799)
- [lipopolysaccharide, E coli O55-B5 affects estrogen metabolic process] which results in decreased abundance of Estradiol, in Serum (PMID 35878799)
- Melatonin inhibits the reaction [[lipopolysaccharide, E coli O55-B5 affects estrogen metabolic process] which results in decreased abundance of Estradiol], in Serum (PMID 35878799)
- lipopolysaccharide, E coli O55-B5 affects glucose metabolic process, in Ovary (PMID 35878799)
- lipopolysaccharide, E coli O55-B5 affects glucose metabolic process, in Serum (PMID 35878799)
- [lipopolysaccharide, E coli O55-B5 affects glucose metabolic process] which results in decreased abundance of Glucose, in Ovary (PMID 35878799)
- [lipopolysaccharide, E coli O55-B5 affects glucose metabolic process] which results in increased abundance of Glucose, in Serum (PMID 35878799)
- Melatonin inhibits the reaction [[lipopolysaccharide, E coli O55-B5 affects glucose metabolic process] which results in decreased abundance of Glucose], in Ovary (PMID 35878799)
- Melatonin inhibits the reaction [[lipopolysaccharide, E coli O55-B5 affects glucose metabolic process] which results in increased abundance of Glucose], in Serum (PMID 35878799)
- lipopolysaccharide, E coli O55-B5 affects lipid oxidation, in Ovary (PMID 35878799)
- [lipopolysaccharide, E coli O55-B5 affects lipid oxidation] which results in increased abundance of Malondialdehyde, in Ovary (PMID 35878799)
- Melatonin inhibits the reaction [[lipopolysaccharide, E coli O55-B5 affects lipid oxidation] which results in increased abundance of Malondialdehyde], in Ovary (PMID 35878799)
- lipopolysaccharide, E coli O55-B5 affects ovarian follicle development, in Ovarian Follicle (PMID 35878799)
- Melatonin inhibits the reaction [lipopolysaccharide, E coli O55-B5 affects ovarian follicle development], in Ovarian Follicle (PMID 35878799)
- lipopolysaccharide, E coli O55-B5 affects progesterone metabolic process, in Serum (PMID 35878799)
- [lipopolysaccharide, E coli O55-B5 affects progesterone metabolic process] which results in decreased abundance of Progesterone, in Serum (PMID 35878799)
- Melatonin inhibits the reaction [[lipopolysaccharide, E coli O55-B5 affects progesterone metabolic process] which results in decreased abundance of Progesterone], in Serum (PMID 35878799)
- lipopolysaccharide, E coli O55-B5 results in decreased superoxide dismutase activity, in Ovary (PMID 35878799)
- Melatonin inhibits the reaction [lipopolysaccharide, E coli O55-B5 results in decreased superoxide dismutase activity], in Ovary (PMID 35878799)
- lipopolysaccharide, E coli O55-B5 affects thyroid hormone generation, in Serum (PMID 35878799)
- [lipopolysaccharide, E coli O55-B5 affects thyroid hormone generation] which results in decreased abundance of Thyroxine, in Serum (PMID 35878799)
- [lipopolysaccharide, E coli O55-B5 affects thyroid hormone generation] which results in decreased abundance of Triiodothyronine, in Serum (PMID 35878799)
- Melatonin inhibits the reaction [[lipopolysaccharide, E coli O55-B5 affects thyroid hormone generation] which results in decreased abundance of Thyroxine], in Serum (PMID 35878799)
- Melatonin inhibits the reaction [[lipopolysaccharide, E coli O55-B5 affects thyroid hormone generation] which results in decreased abundance of Triiodothyronine], in Serum (PMID 35878799)
